MNXR107061: 3-deoxy-D-manno-octulosonate D-arabinose-lyase (pyruvate-forming)

Reaction: pyruvate + D-arabinose = 3-deoxy-D-manno-octulosonate
Mass and charge balanced.
Compounds:
- pyruvate (MNXM23; chebi:15361), C3H3O3, charge -1, SMILES CC(=O)C(=O)[O-]
- D-arabinose (MNXM544; chebi:46994), C5H10O5, charge 0, SMILES OC1OC[C@@H](O)[C@@H](O)[C@@H]1O
- 3-deoxy-D-manno-octulosonate (MNXM734869; chebi:16064), C8H13O8, charge -1, SMILES O=C([O-])C(=O)C[C@@H](O)[C@@H](O)[C@H](O)[C@H](O)CO
EC numbers: 4.1.2.23 (3-deoxy-D-manno-octulosonate aldolase)

The same reaction in each source database:
- KEGG R01576 (3-deoxy-D-manno-octulosonate D-arabinose-lyase (pyruvate-forming)): 3-Deoxy-D-manno-octulosonate <=> Pyruvate + D-Arabinose
- ModelSEED rxn01151 (3-deoxy-D-manno-octulosonate D-arabinose-lyase (pyruvate-forming); 3-Deoxy-D-manno-octulosonate D-arabinose-lyase; R01576): KDO = Pyruvate + D-Arabinose
- ModelSEED rxn33739 (3-deoxy-D-manno-octulosonate D-arabinose-lyase (pyruvate-forming); 3-Deoxy-D-manno-octulosonate D-arabinose-lyase; rxn654_p): KDO = Pyruvate + D-Arabinose
